-4-(6-hydroxy-5,5-dimethylcyclohex-1-en-1-yl)cyclohex-1-ene-1-carboxylic acid (cpd23939) in ModelSEED biochemistry

formula C15H21O3, charge -1, mass 250.0; SMILES CC1(C)CCC=C([C@@H]2CC=C(C(=O)[O-])CC2)[C@H]1O; InChIKey FJYXXUMBAWFLEI-ZWNOBZJWSA-M

Synonyms: zealexin A3

MetaCyc CPD-13571

Formed in:
- 4-(5,5-dimethylcyclohex-1-en-1-yl)-cyclohex-1-ene-1-carboxylic acid => -4-(6-hydroxy-5,5-dimethylcyclohex-1-en-1-yl)cyclohex-1-ene-1-carboxylic acid (rxn23040)
Consumed in:
- -4-(6-hydroxy-5,5-dimethylcyclohex-1-en-1-yl)cyclohex-1-ene-1-carboxylic acid => 4 H+ + zealexin C3 (rxn45363)
- Acceptor + -4-(6-hydroxy-5,5-dimethylcyclohex-1-en-1-yl)cyclohex-1-ene-1-carboxylic acid <=> Donor-H2 + zealexin A4 (rxn60016)